Reaction: Nicotine <=> Nornicotine
KEGG reaction R06738

Equation
Nicotine <=> Nornicotine

Compounds
* Nicotine (C00745, C10H14N2)
* Nornicotine (C06524, C9H12N2)

Substrate-product pairs
* Nicotine / Nornicotine (RC01198)

Pathways
* Tropane, piperidine and pyridine alkaloid biosynthesis (map00960)
* Biosynthesis of secondary metabolites (map01110)

Orthologs
* nicotine N-demethylase (CYP82E, K25580)

Comment
* nicotine N-demethylase
